Type: complex
Organism: Homo sapiens

Targets:
1. [this complex] up-regulates Insertion into mitochondrial membrane (phenotype) (indirect). PMID 32901109

Regulator: TIM22 complex
Identifier: SIGNOR-C424
Members: TIMM10, AGK, TRMT10B, TIMM29, TIMM22, TIMM9